# HrcA regulon

Organism: Bacillus halodurans C-125
Source: RegPrecise 3
Regulator type: Transcription factor
Regulation mode: repressor
Size: 6 genes in 3 operons
Method: comparative genomics reconstruction; positions are relative to the first gene's start codon

Regulated operons:
Operon htpG
  Site: TTAGCACTCGTTGCTTGCAAGTGCTAA at -126 (score 7.1)
  htpG (BH1007): Heat shock chaperone protein 90
Operon hrcA-grpE-dnaK
  Site: TTAGCACTCGAACTATGAGAGTGCTAA at -114 (score 7.3)
  hrcA (BH1344): Heat-inducible transcription repressor HrcA
  grpE (BH1345): Heat shock protein GrpE
  dnaK (BH1346): Chaperone protein DnaK
Operon groES-groEL
  Site: TTAGCACTCGTTTGAAGAGAGTGCTAA at -66 (score 7.5)
  groES (BH0561): Co-chaperonin GroES (HSP10 family)
  groEL (BH0562): Chaperonin GroEL (HSP60 family)

Biological process: Heat shock response
Effector: Heat shock
Regulator family: HrcA
Regulator locus tag: BH1344
Regulog: HrcA - Bacillales
